# NHLH2 (nescient helix-loop-helix 2)

Organism: Homo sapiens
Source: OmniPath curated transcription factor targets

Targets, with the resources that list them (3):
- ASCL1 (achaete-scute family bHLH transcription factor 1): CollecTRI, DoRothEA, ExTRI, SIGNOR, TRRUST; PMID 21573214
- HES1 (hes family bHLH transcription factor 1): CollecTRI, DoRothEA, SIGNOR, TRRUST; PMID 21573214
- MAOA (monoamine oxidase A): CollecTRI, DoRothEA, ExTRI, SIGNOR, TRRUST; PMID 22169038
